Compound: Mibefradil
KEGG compound C07222

## Properties
  Formula: C29H38FN3O3
  Exact mass: 495.2897
  Mol weight: 495.63

## Comment
  Same as: D08217

## Cross-references
  CAS: 116644-53-2
  PubChem: 9431
  ChEBI: 6920
  PDB-CCD: MWV[PDBj]
  NIKKAJI: J281.718G
